Heat shock 70 kDa protein 1A (gene HSPA1A, UniProt P0DMV8, HMDBP14535); also called Heat shock 70 kDa protein 1, HSP70-1, HSP70.1

Organism: Homo sapiens
Specific function: Molecular chaperone implicated in a wide variety of cellular processes, including protection of the proteome from stress, folding and transport of newly synthesized polypeptides, activation of proteolysis of misfolded proteins and the formation and dissociation of protein complexes. Plays a pivotal role in the protein quality control system, ensuring the correct folding of proteins, the re-folding of misfolded proteins and controlling the targeting of proteins for subsequent degradation. This is achieved through cycles of ATP binding, ATP hydrolysis and ADP release, mediated by co-chaperones. The co-chaperones have been shown to not only regulate different steps of the ATPase cycle, but they also have an individual specificity such that one co-chaperone may promote folding of a substrate while another may promote degradation. The affinity for polypeptides is regulated by its nucleotide bound state. In the ATP-bound form, it has a low affinity for substrate proteins. However, upon hydrolysis of the ATP to ADP, it undergoes a conformational change that increases its affinity for substrate proteins. It goes through repeated cycles of ATP hydrolysis and nucleotide exchange, which permits cycles of substrate binding and release. The co-chaperones are of three types: J-domain co-chaperones such as HSP40s (stimulate ATPase hydrolysis by HSP70), the nucleotide exchange factors (NEF) such as BAG1/2/3 (facilitate conversion of HSP70 from the ADP-bound to the ATP-bound state thereby promoting substrate release), and the TPR domain chaperones such as HOPX and STUB1 (PubMed:24012426, PubMed:26865365, PubMed:24318877). Maintains protein homeostasis during cellular stress through two opposing mechanisms: protein refolding and degradation. Its acetylation/deacetylation state determines whether it functions in protein refolding or protein degradation by controlling the competitive binding of co-chaperones HOPX and STUB1. During the early stress response, the acetylated form binds to HOPX which assists in chaperone-mediated protein refolding, thereafter, it is deacetylated and binds to ubiquitin ligase STUB1 that promotes ubiquitin-mediated protein degradation (PubMed:27708256). Regulates centrosome integrity during mitosis, and is required for the maintenance of a functional mitotic centrosome that supports the assembly of a bipolar mitotic spindle (PubMed:27137183). Enhances STUB1-mediated SMAD3 ubiquitination and degradation and facilitates STUB1-mediated inhibition of TGF-beta signaling (PubMed:24613385). Essential for STUB1-mediated ubiquitination and degradation of FOXP3 in regulatory T-cells (Treg) during inflammation (PubMed:23973223). Negatively regulates heat shock-induced HSF1 transcriptional activity during the attenuation and recovery phase period of the heat shock response (PubMed:9499401). Involved in the clearance of misfolded PRDM1/Blimp-1 proteins. Sequesters them in the cytoplasm and promotes their association with SYNV1/HRD1, leading to proteasomal degradation (PubMed:28842558).(Microbial infection) In case of rotavirus A infection, serves as a post-attachment receptor for the virus to facilitate entry into the cell.
Domains: HSP70 (PF00012)

Associated metabolites
TGF-beta

Pathways
Antigen processing and presentation (map04612); Endocytosis (map04144); Estrogen signaling pathway (map04915); Legionellosis (map05134); Lipid and atherosclerosis (map05417); Longevity regulating pathway - multiple species (map04213); MAPK signaling pathway (map04010); Measles (map05162); Prion disease (map05020); Protein processing in endoplasmic reticulum (map04141); Spliceosome (map03040); Toxoplasmosis (map05145)

Gene Ontology
Biological process: negative regulation of cell proliferation; positive regulation of gene expression; cellular response to oxidative stress; negative regulation of cell growth; lysosomal transport; negative regulation of apoptotic process; mRNA catabolic process; positive regulation of NF-kappaB transcription factor activity; negative regulation of transforming growth factor beta receptor signaling pathway; cellular response to heat; ATP metabolic process; protein stabilization; negative regulation of protein ubiquitination; positive regulation of proteasomal ubiquitin-dependent protein catabolic process; response to unfolded protein; positive regulation of erythrocyte differentiation; vesicle-mediated transport; regulation of mRNA stability; neutrophil degranulation; positive regulation of interleukin-8 production; negative regulation of cell death; cellular response to unfolded protein; chaperone cofactor-dependent protein refolding; protein refolding; chaperone-mediated protein complex assembly; regulation of protein ubiquitination; regulation of cellular response to heat; positive regulation of nucleotide-binding oligomerization domain containing 2 signaling pathway; negative regulation of extrinsic apoptotic signaling pathway in absence of ligand; positive regulation of tumor necrosis factor-mediated signaling pathway; cellular heat acclimation; negative regulation of endoplasmic reticulum stress-induced intrinsic apoptotic signaling pathway; negative regulation of inclusion body assembly; negative regulation of mitochondrial outer membrane permeabilization involved in apoptotic signaling pathway; negative regulation of transcription from RNA polymerase II promoter in response to stress; positive regulation of endoribonuclease activity; positive regulation of microtubule nucleation; positive regulation of RNA splicing; regulation of mitotic spindle assembly
Cellular component: cytosol; cytoplasm; endoplasmic reticulum; mitochondrion; extracellular vesicular exosome; plasma membrane; nucleus; perinuclear region of cytoplasm; extracellular region; nucleoplasm; centrosome; nuclear speck; focal adhesion; centriole; inclusion body; vesicle; protein-containing complex; blood microparticle; ribonucleoprotein complex; aggresome; ficolin-1-rich granule lumen
Molecular function: ATP binding; RNA binding; viral receptor activity; receptor binding; ATPase activity; enzyme binding; transcription corepressor activity; heat shock protein binding; cadherin binding; unfolded protein binding; C3HC4-type RING finger domain binding; G protein-coupled receptor binding; ubiquitin protein ligase binding; protein N-terminus binding; disordered domain specific binding; misfolded protein binding; protein folding chaperone; histone deacetylase binding; denatured protein binding

References
PMID 14574404, PMID 14702039, PMID 15489334, PMID 19608861, PMID 18691976, PMID 17081983, PMID 19413330, PMID 14656967, PMID 1700760, PMID 3931075, PMID 2538825, PMID 3786141, PMID 11274138, PMID 12853476, PMID 15963462, PMID 17233114, PMID 16537599, PMID 17289661, PMID 18620420, PMID 10216320, PMID 20068231, PMID 23186163, PMID 21269460, PMID 24275569, PMID 25944712, PMID 24318877, PMID 25281747, PMID 24129315, PMID 22905912, PMID 9499401, PMID 17182002, PMID 17947705, PMID 20053985, PMID 23973223, PMID 23921388, PMID 24270810, PMID 26865365, PMID 27708256, PMID 24613385, PMID 28842558, PMID 23349634, PMID 7935376, PMID 15383005, PMID 21081504, PMID 22528486, PMID 24012426, PMID 24790089, PMID 27133716, PMID 27137183, PMID 20179333, PMID 20072699, PMID 20223214, PMID 21608060